Ligand: CXCL5 (ENA-78)
Organism: Homo sapiens

Receptors in cell-cell communication lists:
1. CXCR2 (C-X-C chemokine receptor type 2): listed by Kirouac 2010